Kinetic measurements of one enzymatic reaction
Cyanea nozakii: enzyme (EC 3.2.1.123).
  - forward direction; rate law Michaelis-Menten; pH 3, 37 °C; Vmax 7.333e-05 mol s^-1 g^-1, concentration(D-Galactosyl-N-acetyl-D-galactosaminyl-(N-acetylneuraminyl)-D-galactosyl-D-glucosylceramide) 0 to 0.001 M, Km(D-Galactosyl-N-acetyl-D-galactosaminyl-(N-acetylneuraminyl)-D-galactosyl-D-glucosylceramide) 0.00035 M

Reaction: H2O + D-Galactosyl-N-acetyl-D-galactosaminyl-(N-acetylneuraminyl)-D-galactosyl-D-glucosylceramide <-> N-Acylsphingosine + D-Galactosyl-N-acetyl-D-galactosaminyl-(N-acetylneuraminyl)-D-galactosyl-D-glucose (SABIO-RK)